Pathway figure: How selected polyphenols can interact with p57 expression and activity (see  and text for details)
Paper: Regulation of p27Kip1 and p57Kip2 Functions by Natural Polyphenols. Gian Luigi Russo, et al. Biomolecules. 2020 Sep;10(9):1316. PMC7564754, F4
Candidate Homo sapiens genes, from OCR of the figure and alias matching: EGR1, CDKN1C, PCNA

Caption: Schematic representation of how selected polyphenols can interact with p57 expression and activity (see and text for details). EGCG, as well as other catechins, upregulates the expression of p57 in normal cells, inducing differentiation (e.g., human keratinocytes), acting on CDKN1C gene transcription via members of the MAPK family, possibly p38. In cancer cells, the increased expression of p57 leads to apoptosis through a pathway probably involving JNK. Quercetin also induces apoptosis, upregulating CDKN1C gene expression via uncharacterized factors. Dashed green arrows indicate activation mediated by “indirect” interactions between the indicated polyphenols and p57-regulating factors.
